Pathway figure: Transcript profiling of genes in phenylpropanoid biosynthetic pathway in two cotton varieties
Paper: Transcriptome Analysis Reveals Key Pathways and Genes Involved in Lodging Resistance of Upland Cotton. Yuan Wang, et al. Plants (Basel). 2024 Dec;13(24). PMC11728647, F4
Possible Homo sapiens genes, matched automatically to the figure's text: PAM, LRIT1, SHCBP1, BRD2, CGA, FSHB, CAD, DFFB, ACOD1, COMT

Caption: Transcript profiling of genes in phenylpropanoid biosynthetic pathway in two cotton varieties. (A) Heatmap of DEGs involved in lignin biosynthesis pathway in two cotton varieties. (B) Diagram of phenylpropanoid biosynthesis pathway
